Organism: Vibrio parahaemolyticus serotype O3:K6 (strain RIMD 2210633)

Member: 7-cyano-7-deazaguanine synthase, gene queC (VP1638), UniProt Q87P80, EC 6.3.4.20
  7-carboxy-7-carbaguanine + NH4(+) + 2 ATP => 7-cyano-7-carbaguanine + 2 AMP + 2 diphosphate + 2 H(+) [RHEA:27982]
  7-carboxy-7-carbaguanine + ATP + H(+) => 7-carboxyadenylyl-7-carbaguanine + diphosphate [RHEA:85175]
  7-carboxyadenylyl-7-carbaguanine + NH4(+) => 7-amido-7-carbaguanine + AMP + 2 H(+) [RHEA:85179]
  7-amido-7-carbaguanine + ATP => 7-iminomethyladenylyl-7-carbaguanine + diphosphate [RHEA:85183]
  7-iminomethyladenylyl-7-carbaguanine => 7-cyano-7-carbaguanine + AMP + H(+) [RHEA:85187]
  Cofactors: Zn(2+)
  Function: Catalyzes the ATP-dependent conversion of 7-carboxy-7-deazaguanine (CDG) to 7-cyano-7-deazaguanine (preQ(0)).
  Evidence for the pathway: by sequence model

Pathway: 7-cyano-7-deazaguanine biosynthesis (purine metabolism) in Vibrio parahaemolyticus serotype O3:K6 (strain RIMD 2210633).
